# Potassium sodium-activated channel subfamily T
Organism: Homo sapiens
Source: HGNC, mainclass

Members (2):
- KCNT1, KCNT2